NOXA1: innate immunity interactions
Curated in InnateDB. Organism: Homo sapiens.

- NOXA1 interacts with NOX1 (physical association). affinity chromatography technology, PMID 20110267
- NOXA1 interacts with RAC1 (physical association). affinity chromatography technology, PMID 20110267
- NOXO1 interacts with NOXA1 (physical association). coimmunoprecipitation, epithelial cell, embryonic kidney cell line, PMID 20110267
- Phosphorylation of NOXA1 by MAPK1 (phosphorylation reaction; MAPK1 as enzyme, NOXA1 as enzyme target). in-gel kinase assay, PMID 20110267
- Phosphorylation of NOXA1 by MAPK14 (phosphorylation reaction; MAPK14 as enzyme, NOXA1 as enzyme target). in-gel kinase assay, PMID 20110267
- Phosphorylation of NOXA1 by PRKACB (phosphorylation reaction; PRKACB as enzyme, NOXA1 as enzyme target). in-gel kinase assay, PMID 20110267